2'-O-methylcytidine + 2-oxoglutarate + O2 = cytidine + formaldehyde + succinate + CO2
Rhea reaction RHEA:88679

Participants:
- 2'-O-methylcytidine: CHEBI:19228; formula C10H15N3O5, charge 0
- 2-oxoglutarate [2-oxoglutarate(2−)]: CHEBI:16810; formula C5H4O5, charge -2; SMILES O=C([O-])CCC(=O)C(=O)[O-]
- O2 [dioxygen]: CHEBI:15379; formula O2, charge 0; SMILES O=O
- cytidine: CHEBI:17562; formula C9H13N3O5, charge 0; SMILES Nc1ccn([C@@H]2O[C@H](CO)[C@@H](O)[C@H]2O)c(=O)n1
- formaldehyde: CHEBI:16842; formula CH2O, charge 0; SMILES C=O
- succinate [succinate(2−)]: CHEBI:30031; formula C4H4O4, charge -2; SMILES O=C([O-])CCC(=O)[O-]
- CO2 [carbon dioxide]: CHEBI:16526; formula CO2, charge 0; SMILES O=C=O
Status: approved, chemically balanced.

Literature: PMID:41404801
